# Glycerol-3-phosphate dehydrogenase [NAD+], cytoplasmic (gene GPD1, UniProt Q5EA88, BMDBP00931) (part 7 of 47)

Organism: Bos taurus

## Pathways
Cardiolipin Biosynthesis CL(18:0/22:6(4Z,7Z,10Z,13Z,16Z,19Z)/18:2(9Z,12Z)/22:6(4Z,7Z,10Z,13Z,16Z,19Z)) (SMP0078592); Cardiolipin Biosynthesis CL(18:0/22:6(4Z,7Z,10Z,13Z,16Z,19Z)/20:4(5Z,8Z,11Z,14Z)/18:0) (SMP0078593); Cardiolipin Biosynthesis CL(18:0/22:6(4Z,7Z,10Z,13Z,16Z,19Z)/20:4(5Z,8Z,11Z,14Z)/20:4(5Z,8Z,11Z,14Z)) (SMP0078594); Cardiolipin Biosynthesis CL(18:0/22:6(4Z,7Z,10Z,13Z,16Z,19Z)/20:4(5Z,8Z,11Z,14Z)/22:6(4Z,7Z,10Z,13Z,16Z,19Z)) (SMP0078595); Cardiolipin Biosynthesis CL(18:0/22:6(4Z,7Z,10Z,13Z,16Z,19Z)/22:5(4Z,7Z,10Z,13Z,16Z)/18:0) (SMP0078596); Cardiolipin Biosynthesis CL(18:0/22:6(4Z,7Z,10Z,13Z,16Z,19Z)/22:5(4Z,7Z,10Z,13Z,16Z)/22:5(4Z,7Z,10Z,13Z,16Z)) (SMP0078597); Cardiolipin Biosynthesis CL(18:0/22:6(4Z,7Z,10Z,13Z,16Z,19Z)/22:5(4Z,7Z,10Z,13Z,16Z)/22:5(7Z,10Z,13Z,16Z,19Z)) (SMP0078598); Cardiolipin Biosynthesis CL(18:0/22:6(4Z,7Z,10Z,13Z,16Z,19Z)/22:5(4Z,7Z,10Z,13Z,16Z)/22:6(4Z,7Z,10Z,13Z,16Z,19Z)) (SMP0078599); Cardiolipin Biosynthesis CL(18:0/22:6(4Z,7Z,10Z,13Z,16Z,19Z)/22:5(7Z,10Z,13Z,16Z,19Z)/18:0) (SMP0078600); Cardiolipin Biosynthesis CL(18:0/22:6(4Z,7Z,10Z,13Z,16Z,19Z)/22:5(7Z,10Z,13Z,16Z,19Z)/22:5(4Z,7Z,10Z,13Z,16Z)) (SMP0078601); Cardiolipin Biosynthesis CL(18:0/22:6(4Z,7Z,10Z,13Z,16Z,19Z)/22:5(7Z,10Z,13Z,16Z,19Z)/22:5(7Z,10Z,13Z,16Z,19Z)) (SMP0078602); Cardiolipin Biosynthesis CL(18:0/22:6(4Z,7Z,10Z,13Z,16Z,19Z)/22:5(7Z,10Z,13Z,16Z,19Z)/22:6(4Z,7Z,10Z,13Z,16Z,19Z)) (SMP0078603); Cardiolipin Biosynthesis CL(18:0/22:6(4Z,7Z,10Z,13Z,16Z,19Z)/22:6(4Z,7Z,10Z,13Z,16Z,19Z)/16:0) (SMP0078604); Cardiolipin Biosynthesis CL(18:0/22:6(4Z,7Z,10Z,13Z,16Z,19Z)/22:6(4Z,7Z,10Z,13Z,16Z,19Z)/16:1(9Z)) (SMP0078605); Cardiolipin Biosynthesis CL(18:0/22:6(4Z,7Z,10Z,13Z,16Z,19Z)/22:6(4Z,7Z,10Z,13Z,16Z,19Z)/18:0) (SMP0078606); Cardiolipin Biosynthesis CL(18:0/22:6(4Z,7Z,10Z,13Z,16Z,19Z)/22:6(4Z,7Z,10Z,13Z,16Z,19Z)/18:1(11Z)) (SMP0078607); Cardiolipin Biosynthesis CL(18:0/22:6(4Z,7Z,10Z,13Z,16Z,19Z)/22:6(4Z,7Z,10Z,13Z,16Z,19Z)/18:1(9Z)) (SMP0078608); Cardiolipin Biosynthesis CL(18:0/22:6(4Z,7Z,10Z,13Z,16Z,19Z)/22:6(4Z,7Z,10Z,13Z,16Z,19Z)/18:2(9Z,12Z)) (SMP0078609); Cardiolipin Biosynthesis CL(18:0/22:6(4Z,7Z,10Z,13Z,16Z,19Z)/22:6(4Z,7Z,10Z,13Z,16Z,19Z)/20:4(5Z,8Z,11Z,14Z)) (SMP0078610); Cardiolipin Biosynthesis CL(18:0/22:6(4Z,7Z,10Z,13Z,16Z,19Z)/22:6(4Z,7Z,10Z,13Z,16Z,19Z)/22:5(4Z,7Z,10Z,13Z,16Z)) (SMP0078611); Cardiolipin Biosynthesis CL(18:0/22:6(4Z,7Z,10Z,13Z,16Z,19Z)/22:6(4Z,7Z,10Z,13Z,16Z,19Z)/22:5(7Z,10Z,13Z,16Z,19Z)) (SMP0078612); Cardiolipin Biosynthesis CL(18:0/22:6(4Z,7Z,10Z,13Z,16Z,19Z)/22:6(4Z,7Z,10Z,13Z,16Z,19Z)/22:6(4Z,7Z,10Z,13Z,16Z,19Z)) (SMP0078613); Cardiolipin Biosynthesis CL(18:1(11Z)/16:0/18:1(11Z)/16:0) (SMP0078614); Cardiolipin Biosynthesis CL(18:1(11Z)/16:0/18:1(11Z)/16:1(9Z)) (SMP0078615); Cardiolipin Biosynthesis CL(18:1(11Z)/16:0/18:1(11Z)/18:0) (SMP0078616); Cardiolipin Biosynthesis CL(18:1(11Z)/16:0/18:1(11Z)/18:1(11Z)) (SMP0078617); Cardiolipin Biosynthesis CL(18:1(11Z)/16:0/18:1(11Z)/18:1(9Z)) (SMP0078618); Cardiolipin Biosynthesis CL(18:1(11Z)/16:0/18:1(11Z)/18:2(9Z,12Z)) (SMP0078619); Cardiolipin Biosynthesis CL(18:1(11Z)/16:0/18:1(11Z)/20:4(5Z,8Z,11Z,14Z)) (SMP0078620); Cardiolipin Biosynthesis CL(18:1(11Z)/16:0/18:1(11Z)/22:5(4Z,7Z,10Z,13Z,16Z)) (SMP0078621); Cardiolipin Biosynthesis CL(18:1(11Z)/16:0/18:1(11Z)/22:5(7Z,10Z,13Z,16Z,19Z)) (SMP0078622); Cardiolipin Biosynthesis CL(18:1(11Z)/16:0/18:1(11Z)/22:6(4Z,7Z,10Z,13Z,16Z,19Z)) (SMP0078623); Cardiolipin Biosynthesis CL(18:1(11Z)/16:0/18:1(9Z)/16:0) (SMP0078624); Cardiolipin Biosynthesis CL(18:1(11Z)/16:0/18:1(9Z)/16:1(9Z)) (SMP0078625); Cardiolipin Biosynthesis CL(18:1(11Z)/16:0/18:1(9Z)/18:0) (SMP0078626); Cardiolipin Biosynthesis CL(18:1(11Z)/16:0/18:1(9Z)/18:1(11Z)) (SMP0078627); Cardiolipin Biosynthesis CL(18:1(11Z)/16:0/18:1(9Z)/18:1(9Z)) (SMP0078628); Cardiolipin Biosynthesis CL(18:1(11Z)/16:0/18:1(9Z)/18:2(9Z,12Z)) (SMP0078629); Cardiolipin Biosynthesis CL(18:1(11Z)/16:0/18:1(9Z)/20:4(5Z,8Z,11Z,14Z)) (SMP0078630); Cardiolipin Biosynthesis CL(18:1(11Z)/16:0/18:1(9Z)/22:5(4Z,7Z,10Z,13Z,16Z)) (SMP0078631); Cardiolipin Biosynthesis CL(18:1(11Z)/16:0/18:1(9Z)/22:5(7Z,10Z,13Z,16Z,19Z)) (SMP0078632); Cardiolipin Biosynthesis CL(18:1(11Z)/16:0/18:1(9Z)/22:6(4Z,7Z,10Z,13Z,16Z,19Z)) (SMP0078633); Cardiolipin Biosynthesis CL(18:1(11Z)/16:0/18:2(9Z,12Z)/16:0) (SMP0078634); Cardiolipin Biosynthesis CL(18:1(11Z)/16:0/18:2(9Z,12Z)/18:1(11Z)) (SMP0078635); Cardiolipin Biosynthesis CL(18:1(11Z)/16:0/18:2(9Z,12Z)/18:1(9Z)) (SMP0078636); Cardiolipin Biosynthesis CL(18:1(11Z)/16:0/18:2(9Z,12Z)/18:2(9Z,12Z)) (SMP0078637); Cardiolipin Biosynthesis CL(18:1(11Z)/16:0/20:4(5Z,8Z,11Z,14Z)/16:0) (SMP0078638); Cardiolipin Biosynthesis CL(18:1(11Z)/16:0/20:4(5Z,8Z,11Z,14Z)/18:1(11Z)) (SMP0078639); Cardiolipin Biosynthesis CL(18:1(11Z)/16:0/20:4(5Z,8Z,11Z,14Z)/18:1(9Z)) (SMP0078640); Cardiolipin Biosynthesis CL(18:1(11Z)/16:0/20:4(5Z,8Z,11Z,14Z)/20:4(5Z,8Z,11Z,14Z)) (SMP0078641); Cardiolipin Biosynthesis CL(18:1(11Z)/16:0/22:5(4Z,7Z,10Z,13Z,16Z)/16:0) (SMP0078642); Cardiolipin Biosynthesis CL(18:1(11Z)/16:0/22:5(4Z,7Z,10Z,13Z,16Z)/18:1(11Z)) (SMP0078643); Cardiolipin Biosynthesis CL(18:1(11Z)/16:0/22:5(4Z,7Z,10Z,13Z,16Z)/18:1(9Z)) (SMP0078644); Cardiolipin Biosynthesis CL(18:1(11Z)/16:0/22:5(4Z,7Z,10Z,13Z,16Z)/22:5(4Z,7Z,10Z,13Z,16Z)) (SMP0078645); Cardiolipin Biosynthesis CL(18:1(11Z)/16:0/22:5(4Z,7Z,10Z,13Z,16Z)/22:5(7Z,10Z,13Z,16Z,19Z)) (SMP0078646); Cardiolipin Biosynthesis CL(18:1(11Z)/16:0/22:5(7Z,10Z,13Z,16Z,19Z)/16:0) (SMP0078647); Cardiolipin Biosynthesis CL(18:1(11Z)/16:0/22:5(7Z,10Z,13Z,16Z,19Z)/18:1(11Z)) (SMP0078648); Cardiolipin Biosynthesis CL(18:1(11Z)/16:0/22:5(7Z,10Z,13Z,16Z,19Z)/18:1(9Z)) (SMP0078649); Cardiolipin Biosynthesis CL(18:1(11Z)/16:0/22:5(7Z,10Z,13Z,16Z,19Z)/22:5(4Z,7Z,10Z,13Z,16Z)) (SMP0078650); Cardiolipin Biosynthesis CL(18:1(11Z)/16:0/22:5(7Z,10Z,13Z,16Z,19Z)/22:5(7Z,10Z,13Z,16Z,19Z)) (SMP0078651); Cardiolipin Biosynthesis CL(18:1(11Z)/16:0/22:6(4Z,7Z,10Z,13Z,16Z,19Z)/16:0) (SMP0078652); Cardiolipin Biosynthesis CL(18:1(11Z)/16:0/22:6(4Z,7Z,10Z,13Z,16Z,19Z)/18:1(11Z)) (SMP0078653); Cardiolipin Biosynthesis CL(18:1(11Z)/16:0/22:6(4Z,7Z,10Z,13Z,16Z,19Z)/18:1(9Z)) (SMP0078654); Cardiolipin Biosynthesis CL(18:1(11Z)/16:0/22:6(4Z,7Z,10Z,13Z,16Z,19Z)/22:6(4Z,7Z,10Z,13Z,16Z,19Z)) (SMP0078655); Cardiolipin Biosynthesis CL(18:1(11Z)/16:1(9Z)/18:1(11Z)/16:1(9Z)) (SMP0078656); Cardiolipin Biosynthesis CL(18:1(11Z)/16:1(9Z)/18:1(11Z)/18:1(11Z)) (SMP0078657); Cardiolipin Biosynthesis CL(18:1(11Z)/16:1(9Z)/18:1(11Z)/18:1(9Z)) (SMP0078658); Cardiolipin Biosynthesis CL(18:1(11Z)/16:1(9Z)/18:1(11Z)/18:2(9Z,12Z)) (SMP0078659); Cardiolipin Biosynthesis CL(18:1(11Z)/16:1(9Z)/18:1(11Z)/20:4(5Z,8Z,11Z,14Z)) (SMP0078660); Cardiolipin Biosynthesis CL(18:1(11Z)/16:1(9Z)/18:1(11Z)/22:5(4Z,7Z,10Z,13Z,16Z)) (SMP0078661); Cardiolipin Biosynthesis CL(18:1(11Z)/16:1(9Z)/18:1(11Z)/22:5(7Z,10Z,13Z,16Z,19Z)) (SMP0078662); Cardiolipin Biosynthesis CL(18:1(11Z)/16:1(9Z)/18:1(11Z)/22:6(4Z,7Z,10Z,13Z,16Z,19Z)) (SMP0078663); Cardiolipin Biosynthesis CL(18:1(11Z)/16:1(9Z)/18:1(9Z)/16:0) (SMP0078664); Cardiolipin Biosynthesis CL(18:1(11Z)/16:1(9Z)/18:1(9Z)/16:1(9Z)) (SMP0078665); Cardiolipin Biosynthesis CL(18:1(11Z)/16:1(9Z)/18:1(9Z)/18:0) (SMP0078666); Cardiolipin Biosynthesis CL(18:1(11Z)/16:1(9Z)/18:1(9Z)/18:1(11Z)) (SMP0078667); Cardiolipin Biosynthesis CL(18:1(11Z)/16:1(9Z)/18:1(9Z)/18:1(9Z)) (SMP0078668); Cardiolipin Biosynthesis CL(18:1(11Z)/16:1(9Z)/18:1(9Z)/18:2(9Z,12Z)) (SMP0078669); Cardiolipin Biosynthesis CL(18:1(11Z)/16:1(9Z)/18:1(9Z)/20:4(5Z,8Z,11Z,14Z)) (SMP0078670); Cardiolipin Biosynthesis CL(18:1(11Z)/16:1(9Z)/18:1(9Z)/22:5(4Z,7Z,10Z,13Z,16Z)) (SMP0078671); Cardiolipin Biosynthesis CL(18:1(11Z)/16:1(9Z)/18:1(9Z)/22:5(7Z,10Z,13Z,16Z,19Z)) (SMP0078672); Cardiolipin Biosynthesis CL(18:1(11Z)/16:1(9Z)/18:1(9Z)/22:6(4Z,7Z,10Z,13Z,16Z,19Z)) (SMP0078673); Cardiolipin Biosynthesis CL(18:1(11Z)/16:1(9Z)/18:2(9Z,12Z)/16:1(9Z)) (SMP0078674); Cardiolipin Biosynthesis CL(18:1(11Z)/16:1(9Z)/18:2(9Z,12Z)/18:1(11Z)) (SMP0078675); Cardiolipin Biosynthesis CL(18:1(11Z)/16:1(9Z)/18:2(9Z,12Z)/18:1(9Z)) (SMP0078676); Cardiolipin Biosynthesis CL(18:1(11Z)/16:1(9Z)/18:2(9Z,12Z)/18:2(9Z,12Z)) (SMP0078677); Cardiolipin Biosynthesis CL(18:1(11Z)/16:1(9Z)/20:4(5Z,8Z,11Z,14Z)/16:1(9Z)) (SMP0078678); Cardiolipin Biosynthesis CL(18:1(11Z)/16:1(9Z)/20:4(5Z,8Z,11Z,14Z)/18:1(11Z)) (SMP0078679); Cardiolipin Biosynthesis CL(18:1(11Z)/16:1(9Z)/20:4(5Z,8Z,11Z,14Z)/18:1(9Z)) (SMP0078680); Cardiolipin Biosynthesis CL(18:1(11Z)/16:1(9Z)/20:4(5Z,8Z,11Z,14Z)/20:4(5Z,8Z,11Z,14Z)) (SMP0078681); Cardiolipin Biosynthesis CL(18:1(11Z)/16:1(9Z)/22:5(4Z,7Z,10Z,13Z,16Z)/16:1(9Z)) (SMP0078682); Cardiolipin Biosynthesis CL(18:1(11Z)/16:1(9Z)/22:5(4Z,7Z,10Z,13Z,16Z)/18:1(11Z)) (SMP0078683); Cardiolipin Biosynthesis CL(18:1(11Z)/16:1(9Z)/22:5(4Z,7Z,10Z,13Z,16Z)/18:1(9Z)) (SMP0078684); Cardiolipin Biosynthesis CL(18:1(11Z)/16:1(9Z)/22:5(4Z,7Z,10Z,13Z,16Z)/22:5(4Z,7Z,10Z,13Z,16Z)) (SMP0078685); Cardiolipin Biosynthesis CL(18:1(11Z)/16:1(9Z)/22:5(4Z,7Z,10Z,13Z,16Z)/22:5(7Z,10Z,13Z,16Z,19Z)) (SMP0078686); Cardiolipin Biosynthesis CL(18:1(11Z)/16:1(9Z)/22:5(7Z,10Z,13Z,16Z,19Z)/16:1(9Z)) (SMP0078687); Cardiolipin Biosynthesis CL(18:1(11Z)/16:1(9Z)/22:5(7Z,10Z,13Z,16Z,19Z)/18:1(11Z)) (SMP0078688); Cardiolipin Biosynthesis CL(18:1(11Z)/16:1(9Z)/22:5(7Z,10Z,13Z,16Z,19Z)/18:1(9Z)) (SMP0078689); Cardiolipin Biosynthesis CL(18:1(11Z)/16:1(9Z)/22:5(7Z,10Z,13Z,16Z,19Z)/22:5(4Z,7Z,10Z,13Z,16Z)) (SMP0078690); Cardiolipin Biosynthesis CL(18:1(11Z)/16:1(9Z)/22:5(7Z,10Z,13Z,16Z,19Z)/22:5(7Z,10Z,13Z,16Z,19Z)) (SMP0078691); Cardiolipin Biosynthesis CL(18:1(11Z)/16:1(9Z)/22:6(4Z,7Z,10Z,13Z,16Z,19Z)/16:1(9Z)) (SMP0078692); Cardiolipin Biosynthesis CL(18:1(11Z)/16:1(9Z)/22:6(4Z,7Z,10Z,13Z,16Z,19Z)/18:1(11Z)) (SMP0078693); Cardiolipin Biosynthesis CL(18:1(11Z)/16:1(9Z)/22:6(4Z,7Z,10Z,13Z,16Z,19Z)/18:1(9Z)) (SMP0078694); Cardiolipin Biosynthesis CL(18:1(11Z)/16:1(9Z)/22:6(4Z,7Z,10Z,13Z,16Z,19Z)/22:6(4Z,7Z,10Z,13Z,16Z,19Z)) (SMP0078695); Cardiolipin Biosynthesis CL(18:1(11Z)/18:0/18:1(11Z)/16:1(9Z)) (SMP0078696); Cardiolipin Biosynthesis CL(18:1(11Z)/18:0/18:1(11Z)/18:0) (SMP0078697); Cardiolipin Biosynthesis CL(18:1(11Z)/18:0/18:1(11Z)/18:1(11Z)) (SMP0078698); Cardiolipin Biosynthesis CL(18:1(11Z)/18:0/18:1(11Z)/18:1(9Z)) (SMP0078699); Cardiolipin Biosynthesis CL(18:1(11Z)/18:0/18:1(11Z)/18:2(9Z,12Z)) (SMP0078700); Cardiolipin Biosynthesis CL(18:1(11Z)/18:0/18:1(11Z)/20:4(5Z,8Z,11Z,14Z)) (SMP0078701); Cardiolipin Biosynthesis CL(18:1(11Z)/18:0/18:1(11Z)/22:5(4Z,7Z,10Z,13Z,16Z)) (SMP0078702); Cardiolipin Biosynthesis CL(18:1(11Z)/18:0/18:1(11Z)/22:5(7Z,10Z,13Z,16Z,19Z)) (SMP0078703); Cardiolipin Biosynthesis CL(18:1(11Z)/18:0/18:1(11Z)/22:6(4Z,7Z,10Z,13Z,16Z,19Z)) (SMP0078704); Cardiolipin Biosynthesis CL(18:1(11Z)/18:0/18:1(9Z)/16:0) (SMP0078705); Cardiolipin Biosynthesis CL(18:1(11Z)/18:0/18:1(9Z)/16:1(9Z)) (SMP0078706); Cardiolipin Biosynthesis CL(18:1(11Z)/18:0/18:1(9Z)/18:0) (SMP0078707); Cardiolipin Biosynthesis CL(18:1(11Z)/18:0/18:1(9Z)/18:1(11Z)) (SMP0078708); Cardiolipin Biosynthesis CL(18:1(11Z)/18:0/18:1(9Z)/18:1(9Z)) (SMP0078709); Cardiolipin Biosynthesis CL(18:1(11Z)/18:0/18:1(9Z)/18:2(9Z,12Z)) (SMP0078710); Cardiolipin Biosynthesis CL(18:1(11Z)/18:0/18:1(9Z)/20:4(5Z,8Z,11Z,14Z)) (SMP0078711); Cardiolipin Biosynthesis CL(18:1(11Z)/18:0/18:1(9Z)/22:5(4Z,7Z,10Z,13Z,16Z)) (SMP0078712); Cardiolipin Biosynthesis CL(18:1(11Z)/18:0/18:1(9Z)/22:5(7Z,10Z,13Z,16Z,19Z)) (SMP0078713); Cardiolipin Biosynthesis CL(18:1(11Z)/18:0/18:1(9Z)/22:6(4Z,7Z,10Z,13Z,16Z,19Z)) (SMP0078714); Cardiolipin Biosynthesis CL(18:1(11Z)/18:0/18:2(9Z,12Z)/18:0) (SMP0078715); Cardiolipin Biosynthesis CL(18:1(11Z)/18:0/18:2(9Z,12Z)/18:1(11Z)) (SMP0078716); Cardiolipin Biosynthesis CL(18:1(11Z)/18:0/18:2(9Z,12Z)/18:1(9Z)) (SMP0078717); Cardiolipin Biosynthesis CL(18:1(11Z)/18:0/18:2(9Z,12Z)/18:2(9Z,12Z)) (SMP0078718); Cardiolipin Biosynthesis CL(18:1(11Z)/18:0/20:4(5Z,8Z,11Z,14Z)/18:0) (SMP0078719); Cardiolipin Biosynthesis CL(18:1(11Z)/18:0/20:4(5Z,8Z,11Z,14Z)/18:1(11Z)) (SMP0078720); Cardiolipin Biosynthesis CL(18:1(11Z)/18:0/20:4(5Z,8Z,11Z,14Z)/18:1(9Z)) (SMP0078721); Cardiolipin Biosynthesis CL(18:1(11Z)/18:0/20:4(5Z,8Z,11Z,14Z)/20:4(5Z,8Z,11Z,14Z)) (SMP0078722); Cardiolipin Biosynthesis CL(18:1(11Z)/18:0/22:5(4Z,7Z,10Z,13Z,16Z)/18:0) (SMP0078723); Cardiolipin Biosynthesis CL(18:1(11Z)/18:0/22:5(4Z,7Z,10Z,13Z,16Z)/18:1(11Z)) (SMP0078724); Cardiolipin Biosynthesis CL(18:1(11Z)/18:0/22:5(4Z,7Z,10Z,13Z,16Z)/18:1(9Z)) (SMP0078725); Cardiolipin Biosynthesis CL(18:1(11Z)/18:0/22:5(4Z,7Z,10Z,13Z,16Z)/22:5(4Z,7Z,10Z,13Z,16Z)) (SMP0078726); Cardiolipin Biosynthesis CL(18:1(11Z)/18:0/22:5(4Z,7Z,10Z,13Z,16Z)/22:5(7Z,10Z,13Z,16Z,19Z)) (SMP0078727); Cardiolipin Biosynthesis CL(18:1(11Z)/18:0/22:5(7Z,10Z,13Z,16Z,19Z)/18:0) (SMP0078728); Cardiolipin Biosynthesis CL(18:1(11Z)/18:0/22:5(7Z,10Z,13Z,16Z,19Z)/18:1(11Z)) (SMP0078729); Cardiolipin Biosynthesis CL(18:1(11Z)/18:0/22:5(7Z,10Z,13Z,16Z,19Z)/18:1(9Z)) (SMP0078730); Cardiolipin Biosynthesis CL(18:1(11Z)/18:0/22:5(7Z,10Z,13Z,16Z,19Z)/22:5(4Z,7Z,10Z,13Z,16Z)) (SMP0078731); Cardiolipin Biosynthesis CL(18:1(11Z)/18:0/22:5(7Z,10Z,13Z,16Z,19Z)/22:5(7Z,10Z,13Z,16Z,19Z)) (SMP0078732); Cardiolipin Biosynthesis CL(18:1(11Z)/18:0/22:6(4Z,7Z,10Z,13Z,16Z,19Z)/18:0) (SMP0078733); Cardiolipin Biosynthesis CL(18:1(11Z)/18:0/22:6(4Z,7Z,10Z,13Z,16Z,19Z)/18:1(11Z)) (SMP0078734); Cardiolipin Biosynthesis CL(18:1(11Z)/18:0/22:6(4Z,7Z,10Z,13Z,16Z,19Z)/18:1(9Z)) (SMP0078735); Cardiolipin Biosynthesis CL(18:1(11Z)/18:0/22:6(4Z,7Z,10Z,13Z,16Z,19Z)/22:6(4Z,7Z,10Z,13Z,16Z,19Z)) (SMP0078736); Cardiolipin Biosynthesis CL(18:1(11Z)/18:1(11Z)/18:1(11Z)/18:1(11Z)) (SMP0078737); Cardiolipin Biosynthesis CL(18:1(11Z)/18:1(11Z)/18:1(11Z)/18:1(9Z)) (SMP0078738); Cardiolipin Biosynthesis CL(18:1(11Z)/18:1(11Z)/18:1(11Z)/18:2(9Z,12Z)) (SMP0078739); Cardiolipin Biosynthesis CL(18:1(11Z)/18:1(11Z)/18:1(11Z)/20:4(5Z,8Z,11Z,14Z)) (SMP0078740); Cardiolipin Biosynthesis CL(18:1(11Z)/18:1(11Z)/18:1(11Z)/22:5(4Z,7Z,10Z,13Z,16Z)) (SMP0078741); Cardiolipin Biosynthesis CL(18:1(11Z)/18:1(11Z)/18:1(11Z)/22:5(7Z,10Z,13Z,16Z,19Z)) (SMP0078742); Cardiolipin Biosynthesis CL(18:1(11Z)/18:1(11Z)/18:1(11Z)/22:6(4Z,7Z,10Z,13Z,16Z,19Z)) (SMP0078743); Cardiolipin Biosynthesis CL(18:1(11Z)/18:1(11Z)/18:1(9Z)/16:0) (SMP0078744); Cardiolipin Biosynthesis CL(18:1(11Z)/18:1(11Z)/18:1(9Z)/16:1(9Z)) (SMP0078745); Cardiolipin Biosynthesis CL(18:1(11Z)/18:1(11Z)/18:1(9Z)/18:0) (SMP0078746); Cardiolipin Biosynthesis CL(18:1(11Z)/18:1(11Z)/18:1(9Z)/18:1(11Z)) (SMP0078747); Cardiolipin Biosynthesis CL(18:1(11Z)/18:1(11Z)/18:1(9Z)/18:1(9Z)) (SMP0078748); Cardiolipin Biosynthesis CL(18:1(11Z)/18:1(11Z)/18:1(9Z)/18:2(9Z,12Z)) (SMP0078749); Cardiolipin Biosynthesis CL(18:1(11Z)/18:1(11Z)/18:1(9Z)/20:4(5Z,8Z,11Z,14Z)) (SMP0078750); Cardiolipin Biosynthesis CL(18:1(11Z)/18:1(11Z)/18:1(9Z)/22:5(4Z,7Z,10Z,13Z,16Z)) (SMP0078751); Cardiolipin Biosynthesis CL(18:1(11Z)/18:1(11Z)/18:1(9Z)/22:5(7Z,10Z,13Z,16Z,19Z)) (SMP0078752); Cardiolipin Biosynthesis CL(18:1(11Z)/18:1(11Z)/18:1(9Z)/22:6(4Z,7Z,10Z,13Z,16Z,19Z)) (SMP0078753); Cardiolipin Biosynthesis CL(18:1(11Z)/18:1(11Z)/18:2(9Z,12Z)/16:0) (SMP0078754); Cardiolipin Biosynthesis CL(18:1(11Z)/18:1(11Z)/18:2(9Z,12Z)/16:1(9Z)) (SMP0078755); Cardiolipin Biosynthesis CL(18:1(11Z)/18:1(11Z)/18:2(9Z,12Z)/18:0) (SMP0078756); Cardiolipin Biosynthesis CL(18:1(11Z)/18:1(11Z)/18:2(9Z,12Z)/18:1(11Z)) (SMP0078757); Cardiolipin Biosynthesis CL(18:1(11Z)/18:1(11Z)/18:2(9Z,12Z)/18:1(9Z)) (SMP0078758); Cardiolipin Biosynthesis CL(18:1(11Z)/18:1(11Z)/18:2(9Z,12Z)/18:2(9Z,12Z)) (SMP0078759); Cardiolipin Biosynthesis CL(18:1(11Z)/18:1(11Z)/18:2(9Z,12Z)/20:4(5Z,8Z,11Z,14Z)) (SMP0078760); Cardiolipin Biosynthesis CL(18:1(11Z)/18:1(11Z)/18:2(9Z,12Z)/22:5(4Z,7Z,10Z,13Z,16Z)) (SMP0078761); Cardiolipin Biosynthesis CL(18:1(11Z)/18:1(11Z)/18:2(9Z,12Z)/22:5(7Z,10Z,13Z,16Z,19Z)) (SMP0078762); Cardiolipin Biosynthesis CL(18:1(11Z)/18:1(11Z)/18:2(9Z,12Z)/22:6(4Z,7Z,10Z,13Z,16Z,19Z)) (SMP0078763); Cardiolipin Biosynthesis CL(18:1(11Z)/18:1(11Z)/20:4(5Z,8Z,11Z,14Z)/16:0) (SMP0078764); Cardiolipin Biosynthesis CL(18:1(11Z)/18:1(11Z)/20:4(5Z,8Z,11Z,14Z)/16:1(9Z)) (SMP0078765); Cardiolipin Biosynthesis CL(18:1(11Z)/18:1(11Z)/20:4(5Z,8Z,11Z,14Z)/18:0) (SMP0078766); Cardiolipin Biosynthesis CL(18:1(11Z)/18:1(11Z)/20:4(5Z,8Z,11Z,14Z)/18:1(11Z)) (SMP0078767); Cardiolipin Biosynthesis CL(18:1(11Z)/18:1(11Z)/20:4(5Z,8Z,11Z,14Z)/18:1(9Z)) (SMP0078768); Cardiolipin Biosynthesis CL(18:1(11Z)/18:1(11Z)/20:4(5Z,8Z,11Z,14Z)/18:2(9Z,12Z)) (SMP0078769); Cardiolipin Biosynthesis CL(18:1(11Z)/18:1(11Z)/20:4(5Z,8Z,11Z,14Z)/20:4(5Z,8Z,11Z,14Z)) (SMP0078770); Cardiolipin Biosynthesis CL(18:1(11Z)/18:1(11Z)/20:4(5Z,8Z,11Z,14Z)/22:5(4Z,7Z,10Z,13Z,16Z)) (SMP0078771); Cardiolipin Biosynthesis CL(18:1(11Z)/18:1(11Z)/20:4(5Z,8Z,11Z,14Z)/22:5(7Z,10Z,13Z,16Z,19Z)) (SMP0078772); Cardiolipin Biosynthesis CL(18:1(11Z)/18:1(11Z)/20:4(5Z,8Z,11Z,14Z)/22:6(4Z,7Z,10Z,13Z,16Z,19Z)) (SMP0078773); Cardiolipin Biosynthesis CL(18:1(11Z)/18:1(11Z)/22:5(4Z,7Z,10Z,13Z,16Z)/16:0) (SMP0078774); Cardiolipin Biosynthesis CL(18:1(11Z)/18:1(11Z)/22:5(4Z,7Z,10Z,13Z,16Z)/16:1(9Z)) (SMP0078775); Cardiolipin Biosynthesis CL(18:1(11Z)/18:1(11Z)/22:5(4Z,7Z,10Z,13Z,16Z)/18:0) (SMP0078776); Cardiolipin Biosynthesis CL(18:1(11Z)/18:1(11Z)/22:5(4Z,7Z,10Z,13Z,16Z)/18:1(11Z)) (SMP0078777); Cardiolipin Biosynthesis CL(18:1(11Z)/18:1(11Z)/22:5(4Z,7Z,10Z,13Z,16Z)/18:1(9Z)) (SMP0078778); Cardiolipin Biosynthesis CL(18:1(11Z)/18:1(11Z)/22:5(4Z,7Z,10Z,13Z,16Z)/18:2(9Z,12Z)) (SMP0078779); Cardiolipin Biosynthesis CL(18:1(11Z)/18:1(11Z)/22:5(4Z,7Z,10Z,13Z,16Z)/20:4(5Z,8Z,11Z,14Z)) (SMP0078780); Cardiolipin Biosynthesis CL(18:1(11Z)/18:1(11Z)/22:5(4Z,7Z,10Z,13Z,16Z)/22:5(4Z,7Z,10Z,13Z,16Z)) (SMP0078781); Cardiolipin Biosynthesis CL(18:1(11Z)/18:1(11Z)/22:5(4Z,7Z,10Z,13Z,16Z)/22:5(7Z,10Z,13Z,16Z,19Z)) (SMP0078782); Cardiolipin Biosynthesis CL(18:1(11Z)/18:1(11Z)/22:5(4Z,7Z,10Z,13Z,16Z)/22:6(4Z,7Z,10Z,13Z,16Z,19Z)) (SMP0078783); Cardiolipin Biosynthesis CL(18:1(11Z)/18:1(11Z)/22:5(7Z,10Z,13Z,16Z,19Z)/16:0) (SMP0078784); Cardiolipin Biosynthesis CL(18:1(11Z)/18:1(11Z)/22:5(7Z,10Z,13Z,16Z,19Z)/16:1(9Z)) (SMP0078785); Cardiolipin Biosynthesis CL(18:1(11Z)/18:1(11Z)/22:5(7Z,10Z,13Z,16Z,19Z)/18:0) (SMP0078786); Cardiolipin Biosynthesis CL(18:1(11Z)/18:1(11Z)/22:5(7Z,10Z,13Z,16Z,19Z)/18:1(11Z)) (SMP0078787); Cardiolipin Biosynthesis CL(18:1(11Z)/18:1(11Z)/22:5(7Z,10Z,13Z,16Z,19Z)/18:1(9Z)) (SMP0078788); Cardiolipin Biosynthesis CL(18:1(11Z)/18:1(11Z)/22:5(7Z,10Z,13Z,16Z,19Z)/18:2(9Z,12Z)) (SMP0078789); Cardiolipin Biosynthesis CL(18:1(11Z)/18:1(11Z)/22:5(7Z,10Z,13Z,16Z,19Z)/20:4(5Z,8Z,11Z,14Z)) (SMP0078790); Cardiolipin Biosynthesis CL(18:1(11Z)/18:1(11Z)/22:5(7Z,10Z,13Z,16Z,19Z)/22:5(4Z,7Z,10Z,13Z,16Z)) (SMP0078791); Cardiolipin Biosynthesis CL(18:1(11Z)/18:1(11Z)/22:5(7Z,10Z,13Z,16Z,19Z)/22:5(7Z,10Z,13Z,16Z,19Z)) (SMP0078792); Cardiolipin Biosynthesis CL(18:1(11Z)/18:1(11Z)/22:5(7Z,10Z,13Z,16Z,19Z)/22:6(4Z,7Z,10Z,13Z,16Z,19Z)) (SMP0078793); Cardiolipin Biosynthesis CL(18:1(11Z)/18:1(11Z)/22:6(4Z,7Z,10Z,13Z,16Z,19Z)/16:0) (SMP0078794); Cardiolipin Biosynthesis CL(18:1(11Z)/18:1(11Z)/22:6(4Z,7Z,10Z,13Z,16Z,19Z)/16:1(9Z)) (SMP0078795); Cardiolipin Biosynthesis CL(18:1(11Z)/18:1(11Z)/22:6(4Z,7Z,10Z,13Z,16Z,19Z)/18:0) (SMP0078796); Cardiolipin Biosynthesis CL(18:1(11Z)/18:1(11Z)/22:6(4Z,7Z,10Z,13Z,16Z,19Z)/18:1(11Z)) (SMP0078797); Cardiolipin Biosynthesis CL(18:1(11Z)/18:1(11Z)/22:6(4Z,7Z,10Z,13Z,16Z,19Z)/18:1(9Z)) (SMP0078798); Cardiolipin Biosynthesis CL(18:1(11Z)/18:1(11Z)/22:6(4Z,7Z,10Z,13Z,16Z,19Z)/18:2(9Z,12Z)) (SMP0078799); Cardiolipin Biosynthesis CL(18:1(11Z)/18:1(11Z)/22:6(4Z,7Z,10Z,13Z,16Z,19Z)/20:4(5Z,8Z,11Z,14Z)) (SMP0078800); Cardiolipin Biosynthesis CL(18:1(11Z)/18:1(11Z)/22:6(4Z,7Z,10Z,13Z,16Z,19Z)/22:5(4Z,7Z,10Z,13Z,16Z)) (SMP0078801); Cardiolipin Biosynthesis CL(18:1(11Z)/18:1(11Z)/22:6(4Z,7Z,10Z,13Z,16Z,19Z)/22:5(7Z,10Z,13Z,16Z,19Z)) (SMP0078802); Cardiolipin Biosynthesis CL(18:1(11Z)/18:1(11Z)/22:6(4Z,7Z,10Z,13Z,16Z,19Z)/22:6(4Z,7Z,10Z,13Z,16Z,19Z)) (SMP0078803); Cardiolipin Biosynthesis CL(18:1(11Z)/18:1(9Z)/18:1(11Z)/18:1(9Z)) (SMP0078804); Cardiolipin Biosynthesis CL(18:1(11Z)/18:1(9Z)/18:1(11Z)/18:2(9Z,12Z)) (SMP0078805); Cardiolipin Biosynthesis CL(18:1(11Z)/18:1(9Z)/18:1(11Z)/20:4(5Z,8Z,11Z,14Z)) (SMP0078806); Cardiolipin Biosynthesis CL(18:1(11Z)/18:1(9Z)/18:1(11Z)/22:5(4Z,7Z,10Z,13Z,16Z)) (SMP0078807); Cardiolipin Biosynthesis CL(18:1(11Z)/18:1(9Z)/18:1(11Z)/22:5(7Z,10Z,13Z,16Z,19Z)) (SMP0078808); Cardiolipin Biosynthesis CL(18:1(11Z)/18:1(9Z)/18:1(11Z)/22:6(4Z,7Z,10Z,13Z,16Z,19Z)) (SMP0078809); Cardiolipin Biosynthesis CL(18:1(11Z)/18:1(9Z)/18:1(9Z)/16:0) (SMP0078810); Cardiolipin Biosynthesis CL(18:1(11Z)/18:1(9Z)/18:1(9Z)/16:1(9Z)) (SMP0078811); Cardiolipin Biosynthesis CL(18:1(11Z)/18:1(9Z)/18:1(9Z)/18:0) (SMP0078812); Cardiolipin Biosynthesis CL(18:1(11Z)/18:1(9Z)/18:1(9Z)/18:1(11Z)) (SMP0078813); Cardiolipin Biosynthesis CL(18:1(11Z)/18:1(9Z)/18:1(9Z)/18:1(9Z)) (SMP0078814); Cardiolipin Biosynthesis CL(18:1(11Z)/18:1(9Z)/18:1(9Z)/18:2(9Z,12Z)) (SMP0078815); Cardiolipin Biosynthesis CL(18:1(11Z)/18:1(9Z)/18:1(9Z)/20:4(5Z,8Z,11Z,14Z)) (SMP0078816); Cardiolipin Biosynthesis CL(18:1(11Z)/18:1(9Z)/18:1(9Z)/22:5(4Z,7Z,10Z,13Z,16Z)) (SMP0078817); Cardiolipin Biosynthesis CL(18:1(11Z)/18:1(9Z)/18:1(9Z)/22:5(7Z,10Z,13Z,16Z,19Z)) (SMP0078818); Cardiolipin Biosynthesis CL(18:1(11Z)/18:1(9Z)/18:1(9Z)/22:6(4Z,7Z,10Z,13Z,16Z,19Z)) (SMP0078819); Cardiolipin Biosynthesis CL(18:1(11Z)/18:1(9Z)/18:2(9Z,12Z)/16:0) (SMP0078820); Cardiolipin Biosynthesis CL(18:1(11Z)/18:1(9Z)/18:2(9Z,12Z)/16:1(9Z)) (SMP0078821); Cardiolipin Biosynthesis CL(18:1(11Z)/18:1(9Z)/18:2(9Z,12Z)/18:0) (SMP0078822); Cardiolipin Biosynthesis CL(18:1(11Z)/18:1(9Z)/18:2(9Z,12Z)/18:1(11Z)) (SMP0078823); Cardiolipin Biosynthesis CL(18:1(11Z)/18:1(9Z)/18:2(9Z,12Z)/18:1(9Z)) (SMP0078824); Cardiolipin Biosynthesis CL(18:1(11Z)/18:1(9Z)/18:2(9Z,12Z)/18:2(9Z,12Z)) (SMP0078825); Cardiolipin Biosynthesis CL(18:1(11Z)/18:1(9Z)/18:2(9Z,12Z)/20:4(5Z,8Z,11Z,14Z)) (SMP0078826); Cardiolipin Biosynthesis CL(18:1(11Z)/18:1(9Z)/18:2(9Z,12Z)/22:5(4Z,7Z,10Z,13Z,16Z)) (SMP0078827); Cardiolipin Biosynthesis CL(18:1(11Z)/18:1(9Z)/18:2(9Z,12Z)/22:5(7Z,10Z,13Z,16Z,19Z)) (SMP0078828); Cardiolipin Biosynthesis CL(18:1(11Z)/18:1(9Z)/18:2(9Z,12Z)/22:6(4Z,7Z,10Z,13Z,16Z,19Z)) (SMP0078829); Cardiolipin Biosynthesis CL(18:1(11Z)/18:1(9Z)/20:4(5Z,8Z,11Z,14Z)/16:0) (SMP0078830); Cardiolipin Biosynthesis CL(18:1(11Z)/18:1(9Z)/20:4(5Z,8Z,11Z,14Z)/16:1(9Z)) (SMP0078831)